# Deoxypodophyllotoxin
KEGG compound C10556
Also called: (-)-Deoxypodophyllotoxin; (5R,5aR,8aR)-5-(3,4,5-Trimethoxyphenyl)-5,8,8a,9-tetrahydrofuro[3',4':6,7]naphtho[2,3-d][1,3]dioxol-6(5a)-one

## Properties
* Formula: C22H22O7
* Exact mass: 398.1366
* Mol weight: 398.40

## Reactions
* Dihydroanhydropodorhizol + 2-Oxoglutarate + Oxygen <=> Deoxypodophyllotoxin + Succinate + CO2 + H2O (R11210, EC 1.14.20.8)
* Deoxypodophyllotoxin <=> Podophyllotoxin (R12127)

## Pathways
* Biosynthesis of various plant secondary metabolites (map00999)
* Biosynthesis of phenylpropanoids (map01061)
* Metabolic pathways (map01100)
* Biosynthesis of secondary metabolites (map01110)

## Modules
* Podophyllotoxin biosynthesis, coniferyl alcohol => podophyllotoxin (M00902)

## Classification
* Phytochemical compounds > Phenylpropanoids > Lignans > Lignans

## Cross-references
* CAS: 19186-35-7
* PubChem: 12739
* ChEBI: 4429
* KNApSAcK: C00002597
* J-GLOBAL: J16.374K
